# narbonolide/10-deoxymethynolide desosaminyltransferase
KEGG ortholog K16004
Symbol: desVII
EC: 2.4.1.277

Reactions catalysed:
  10-Deoxymethynolide + dTDP-D-desosamine <=> 10-Deoxymethymycin + dTDP (R06460)
  Narbonolide + dTDP-D-desosamine <=> Narbomycin + dTDP (R06461)

Pathways:
  Biosynthesis of 12-, 14- and 16-membered macrolides (map00522)
  Type I polyketide structures (map01052)
  Metabolic pathways (map01100)
  Biosynthesis of secondary metabolites (map01110)

Modules:
  Pikromycin/methymycin biosynthesis, methylmalonyl-CoA + malonyl-CoA => narbonolide/10-deoxymethynolide => pikromycin/methymycin (M00776)

Functional classification:
  KEGG Orthology (KO) > Brite Hierarchies > Protein families: metabolism > Polyketide biosynthesis proteins
  Enzymes > 2. Transferases > 2.4  Glycosyltransferases > 2.4.1  Hexosyltransferases > 2.4.1.277  10-deoxymethynolide desosaminyltransferase
  Polyketide biosynthesis proteins > Polyketide tailoring proteins > Glycosyltransferase

Cross-references:
  COG: COG1819
  CAZy: GT1

References:
  Xue Y et al. A gene cluster for macrolide antibiotic biosynthesis in Streptomyces venezuelae: architecture of metabolic diversity. Proc Natl Acad Sci U S A 95:12111-6 (1998) PMID:9770448
  Borisova SA and Liu HW. Characterization of glycosyltransferase DesVII and its auxiliary partner protein DesVIII in the methymycin/picromycin biosynthetic pathway. Biochemistry 49:8071-84 (2010) doi:10.1021/bi1007657
